Relations of Homo sapiens CPT1C in Comparative Toxicogenomics Database, through Pathway Commons
Gene-to-gene relations here were derived automatically, often by joining two papers through a shared chemical. They need not mean that one gene acts on the other.

CPT1C has its expression controlled by NOG [PMID 27188386]; PON1 [PMID 21673326].
CPT1C is affected by CGP 52608 [PMID 28238834]; Resveratrol [PMID 23557933]; aflatoxin B1 [PMID 30157460]; all-trans-retinoic acid [PMID 21934132]; aristolochic acid A [PMID 33212167]; atrazine [PMID 22378314]; benzo[a]pyrene [PMID 27901495]; benzo[e]pyrene [PMID 30157460]; bisphenol A [PMID 25181051, 29275510]; dorsomorphin [PMID 27188386]; methapyrilene [PMID 30157460]; nickel sulfate [PMID 22714537]; propanal [PMID 26079696]; sodium arsenite [PMID 22714537]; temozolomide [PMID 31758290]; thapsigargin [PMID 22378314]; trichostatin A [PMID 24935251, 26272509, 27188386, 28542535]; tunicamycin [PMID 22378314]; valproic acid [PMID 29154799].
CPT1C is in a complex with RORA.